MNXR158914: Heme oxygenase

Reaction: 5-oxo-delta-bilirubin + formaldehyde + Fe(2+) + 5 NADP(+) + 4 H2O = heme b + 4 O2 + 5 NADPH
Not balanced or not checked.
Compounds:
- 5-oxo-delta-bilirubin (MNXM1093458; biggM:obiliverd)
- formaldehyde (MNXM1364673; chebi:16842), CH2O, charge 0, SMILES [H]C([H])=O
- Fe(2+) (MNXM1370983; chebi:29033), Fe, charge 2, SMILES [Fe+2]
- NADP(+) (MNXM5; chebi:58349), C21H25N7O17P3, charge -3, SMILES NC(=O)C1=CC=C[N+]([C@@H]2O[C@H](COP(=O)([O-])OP(=O)([O-])OC[C@H]3O[C@@H](N4C=NC5=C4N=CN=C5N)[C@H](OP(=O)([O-])[O-])[C@@H]3O)[C@@H](O)[C@H]2O)=C1
- H2O (WATER; mnx:WATER), H2O, charge 0, SMILES [H]O[H]
- heme b (MNXM249; chebi:60344), C34H30FeN4O4, charge -2, SMILES C=CC1=C(C)C2=CC3=C(C=C)C(C)=C4C=C5C(C)=C(CCC(=O)[O-])C6=[N+]5[Fe-2]5(N7C(=CC1=[N+]25)C(C)=C(CCC(=O)[O-])C7=C6)N43
- O2 (MNXM735438; chebi:15379), O2, charge 0, SMILES O=O
- NADPH (MNXM738702; chebi:57783), C21H26N7O17P3, charge -4, SMILES NC(=O)C1=CN([C@@H]2O[C@H](COP(=O)([O-])OP(=O)([O-])OC[C@H]3O[C@@H](N4C=NC5=C4N=CN=C5N)[C@H](OP(=O)([O-])[O-])[C@@H]3O)[C@@H](O)[C@H]2O)C=CC1

The same reaction in each source database:
- BiGG HOXG_2 (Heme oxygenase): Formaldehyde + Fe2+ mitochondria + 4 H2O H2O + 5 Nicotinamide adenine dinucleotide phosphate + 5-oxo-delta-bilirubin = 7 H+ + 5 Nicotinamide adenine dinucleotide phosphate - reduced + 4 O2 O2 + Protoheme C34H30FeN4O4
